Three commonly differentially expression MicroRNAs in pancreatic cancer tissue and patient blood: MicroRNAs 21, 155, and 200
Sweating the Small Stuff: MicroRNAs and Genetic Changes Define Pancreatic Cancer. Siuwah Tang, et al. Pancreas. ;42(5):740-759. PMC4086428, F3

Three commonly differentially expression MicroRNAs in pancreatic cancer tissue and patient blood: MicroRNAs 21, 155, and 200. miRNA 21, 155, and 200 are commonly differential expressions in pancreatic cancer tissue and patient blood. They play important roles in tumorgenesis and drug resistance by repressing their targeted genes. miR-21–regulated genes are involved in apoptosis, tumor invasion, metastasis, and cell cycle progression. Up-regulation of miR-21 is commonly found in cancers and the blood. Here, a schematic diagram of predicted miR-21 target genes important in cancer biology is presented. miR-21 targets PTEN (regulating expression of PI3K, FAK, Akt, matrix metalloproteinases, p53, and caspase 8), BCL2 (via PI3K targeting), PDCD4, tropomyosin, matrix metalloproteinases, RECK, and TIMPs, which promotes tumors resistant to apoptosis, metastatic growth, and increase their migratory capability. miR-21 also correlated with activation of BCL2, which reduced pancreatic cancer cell apoptosis and chemosensitivity to gemcitabine.miR-155 is found often up-regulated in cancer tissues and/or patient's serum. Potential targets of miR-155 include TP53IP1 (via caspase-3), PU.1, SOCS1, MYD88 (via JAK/STAT), which are involved in apoptosis, cell cycle progression, immune cell differentiation, and proinflammatory cytokine production all of which are important for tumor development. miR-155 overexpression is also associated with increased mutation in BRAF, RAS, and RET/PTC, genes that are commonly dysregulated in solid tumors. miR-200 family members include miR200 b/c, miR-429 (subgroup2), and miR-141. miR-200a (subgroup 1) forms a negative feedback loop with ZEB1/2, involved in the TGF[beta] signaling pathway. ZEB1 is a critical EMT activator in human cancers . ZEB2 interact with p300, pCAF to induce EMT. miR-200 family regulate EMT by regulating ZEB1/2. ZEB 1/2 also plays an important role in control stem cell–like properties, senescence, apoptosis, and proliferation (by repressing cyclin D1). miR-200 family members also target FAP1, one of the apoptosis inhibitors.219

Text mining of the figure suggests these Homo sapiens genes: PTEN, PDCD4, RECK, TP53INP1, MYD88, SOCS1, BRAF, ZEB1, ZEB2
